# Glycogen Storage Disease, Type IXD
Organism: Homo sapiens
Source: DisGeNet, disease

Members (2):
1. PHKA1, PHKG1